JMJD6, jumonji domain containing 6 (Homo sapiens)

Lipid-related gene in the LIPID MAPS Proteome Database (LMP006324). Gene ID 23210. UniProt Q6NYC1.

Synonyms: PSR; PTDSR; PTDSR1
Alternate names: bifunctional arginine demethylase and lysyl-hydroxylase JMJD6; lysyl-hydroxylase JMJD6; phosphatidylserine receptor; jmjC domain-containing protein 6; histone arginine demethylase JMJD6; peptide-lysine 5-dioxygenase JMJD6; jumonji domain-containing protein 6
Map Location: 17q25
EC Number: 1.14.11.-
Summary: This gene encodes a nuclear protein with a JmjC domain. JmjC domain-containing proteins are predicted to function as protein hydroxylases or histone demethylases. This protein was first identified as a putative phosphatidylserine receptor involved in phagocytosis of apoptotic cells; however, subsequent studies have indicated that it does not directly function in the clearance of apoptotic cells, and questioned whether it is a true phosphatidylserine receptor. Multiple transcript variants encoding different isoforms have been found for this gene. [provided by RefSeq, Jul 2008]
Biophysicochemical Properties: Kinetic parameters: KM=39 uM for 2-oxoglutarate ;
Cofactor: Name=Fe(2+); Xref=ChEBI
Function: Dioxygenase that can both act as a histone arginine demethylase and a lysyl-hydroxylase. Acts as a lysyl-hydroxylase that catalyzes 5-hydroxylation on specific lysine residues of target proteins such as U2AF2/U2AF65 and LUC7L2. Acts as a regulator of RNA splicing by mediating 5-hydroxylation of U2AF2/U2AF65, affecting the pre-mRNA splicing activity of U2AF2/U2AF65. In addition to peptidyl-lysine 5-dioxygenase activity, may act as an RNA hydroxylase, as suggested by its ability to bind single strand RNA. Also acts as an arginine demethylase which demethylates histone H3 at 'Arg-2' (H3R2me) and histone H4 at 'Arg-3' (H4R3me), thereby playing a role in histone code. However, histone arginine demethylation may not constitute the primary activity in vivo. Has no histone lysine demethylase activity. Required for differentiation of multiple organs during embryogenesis. Acts as a key regulator of hematopoietic differentiation: required for angiogenic sprouting by regulating the pre-mRNA splicing activity of U2AF2/U2AF65. Seems to be necessary for the regulation of macrophage cytokine responses. {ECO
Induction: Up-regulated upon cytokine treatment, but not upon TNF treatment.
Similarity: Belongs to the JMJD6 family.
Similarity: Contains 1 JmjC domain. {ECO
Subcellular Location: Nucleus, nucleoplasm. Nucleus, nucleolus. Note=Mainly found throughout the nucleoplasm outside of regions containing heterochromatic DNA, with some localization in nucleolus. During mitosis, excluded from the nucleus and reappears in the telophase of the cell cycle.
Subunit: Interacts with LUC7L2, LUC7L3 and U2AF2/U2AF65. Interacts with BRD4. {ECO
Tissue Specificity: Highly expressed in the heart, skeletal muscle and kidney. Expressed at moderate or low level in brain, placenta, lung, liver, pancreas, spleen, thymus, prostate, testis and ovary. Up-regulated in many patients with chronic pancreatitis. Expressed in nursing thymic epithelial cells. {ECO
GO function: histone demethylase activity (H3-R2 specific) (IDA); histone demethylase activity (H4-R3 specific) (IDA); identical protein binding (IPI); iron ion binding (IDA); peptidyl-lysine 5-dioxygenase activity (IDA); receptor activity (IEA); RNA binding (TAS); single-stranded RNA binding (IDA)
GO process: cell surface receptor signaling pathway (IEA); erythrocyte development (IEA); heart development (IEA); histone H3-R2 demethylation (IDA); histone H4-R3 demethylation (IDA); kidney development (IEA); lung development (IEA); macrophage activation (IEA); mRNA processing (IEA); peptidyl-lysine hydroxylation to 5-hydroxy-L-lysine (IDA); recognition of apoptotic cell (IEA); regulation of mRNA splicing, via spliceosome (IMP); regulation of transcription, DNA-templated (IEA); retina development in camera-type eye (IEA); RNA splicing (IEA); sprouting angiogenesis (ISS); T cell differentiation in thymus (IEA); transcription, DNA-templated (IEA)
GO component: nucleolus (IDA); nucleoplasm (IDA); nucleus (IDA); plasma membrane (IEA)
Domains: JmjC domain